MNXR180240: TR_met1161_c_m

Reaction: ubiquinone-8 [side 1] = ubiquinone-8 [side 2]
Mass and charge balanced. Transport between compartments.
Compounds:
- ubiquinone-8 (MNXM1368798; chebi:61683), C49H74O4, charge 0, SMILES COC1=C(OC)C(=O)C(C/C=C(\C)CC/C=C(\C)CC/C=C(\C)CC/C=C(\C)CC/C=C(\C)CC/C=C(\C)CC/C=C(\C)CCC=C(C)C)=C(C)C1=O

The same reaction in each source database:
- ModelSEED rxn32949 (TR_met1161_c_m): Ubiquinone-8 [inside] = Ubiquinone-8 [outside]
- VMH Q8tex: Ubiquinone-8 [extracellular] => Ubiquinone-8 [periplasm]
